Pathway: L-arginine biosynthesis
Organism: Campylobacter hominis (strain ATCC BAA-381 / DSM 21671 / CCUG 45161 / LMG 19568 / NCTC 13146 / CH001A)

Class: Amino-acid biosynthesis

Sub-pathway: L-arginine from L-ornithine and carbamoyl phosphate
Step 1 of 3: Ornithine carbamoyltransferase, gene argF (CHAB381_1697), UniProt A7I3W8, EC 2.1.3.3
  carbamoyl phosphate + L-ornithine = L-citrulline + phosphate + H(+) [RHEA:19513]
  Location: Cytoplasm
  Evidence for the pathway: by sequence model
Step 2 of 3: Argininosuccinate synthase, gene argG (CHAB381_1064), UniProt A7I281, EC 6.3.4.5
  L-citrulline + L-aspartate + ATP = 2-(N(omega)-L-arginino)succinate + AMP + diphosphate + H(+) [RHEA:10932]
  Location: Cytoplasm
  Evidence for the pathway: by sequence model
Step 3 of 3: Argininosuccinate lyase, gene argH (CHAB381_1484), UniProt A7I3C8, EC 4.3.2.1
  2-(N(omega)-L-arginino)succinate = fumarate + L-arginine [RHEA:24020]
  Location: Cytoplasm
  Evidence for the pathway: by sequence model

Sub-pathway: N(2)-acetyl-L-ornithine from L-glutamate
Step 2 of 4: Acetylglutamate kinase, gene argB (CHAB381_1022), UniProt A7I241, EC 2.7.2.8
  N-acetyl-L-glutamate + ATP = N-acetyl-L-glutamyl 5-phosphate + ADP [RHEA:14629]
  Location: Cytoplasm
  Evidence for the pathway: by sequence model
Step 3 of 4: N-acetyl-gamma-glutamyl-phosphate reductase, gene argC (CHAB381_1309), UniProt A7I2W9, EC 1.2.1.38
  N-acetyl-L-glutamate 5-semialdehyde + phosphate + NADP(+) = N-acetyl-L-glutamyl 5-phosphate + NADPH + H(+) [RHEA:21588]
  Location: Cytoplasm
  Evidence for the pathway: by sequence model
